Glutamate biosynthesis V

Organism: Oryza sativa
Source: Plant Reactome R-OSA-1119420; GO: L-glutamate biosynthetic process (GO:0097054)

Part of: Amino acid biosynthesis

Glutamate biosynthesis V: Nitrogen assimilation through ferredoxin-dependent GOGAT (glutamine-oxoglutarate aminotransferase)
Developed by Gramene.org
For rice growing in anaerobic water logged conditions ammonium is the preferred source of inorganic nitrogen, and the ammonium is assimilated by the coupled reactions of glutamine synthetase (GS) and the glutamate synthase (GOAT). In rice, there are two NADH-dependent GOGATs and one ferredoxin (Fd)-dependent GOGAT, NADH-GOGAT1 is reported to be important for primary NH4 assimilation in seedlings and in increasing tillering, whereas NADH-GOGAT2 is reported to be significant in remobilization of Nitrogen in senescing rice leaves. On the other hand the Fd-GOGAT is important for re-assimilation of phosphorespiratorily derived ammonium ions in the chloroplasts. This pathway depict the Glutamate biosynthesis catalyzed by the Ferredoxin-dependent GOGAT.
References, PMID: 24634487, 24576214, 20213442

Steps:

(1) L-glutamine+2-oxaloglutarate+ 2 reduced ferredoxins->2 L-glutamate+2 oxidized ferredoxins
L-glutamine and alpha-ketoglutarate are combined to form L-glutamate by enzymatic activity of glutamate synthase (ferredoxin).
2 a reduced ferredoxin + L-Gln + 2OG -> 2 L-Glu + 2 an oxidized ferredoxin
Compartment: plastid stroma
Enzyme or catalyst: glutamate synthase (ferredoxin) (LOC_OS07G46460.1), glutamate synthase (ferredoxin) activity (EC 1.4.7.1)
Where:
  L-Gln = L-glutamine zwitterion
  2OG = 2-oxoglutarate(2-)
  L-Glu = L-glutamate(1-)
Follows, from another pathway: Formation of L-Gln from L-Glu in cytosol (in Glutamine biosynthesis I)

Genes (1): GLU